Chelating Agents
Murinae, Comparative Toxicogenomics Database, MeSH D002614

Chelating Agents results in increased expression of:
- HIF1A (PMID 16046841)
